Sympk: innate immunity interactions
Curated in InnateDB. Organism: Mus musculus.

- Complex of 12 interactors (physical association). pull down, B cell, B-lymphoma cell line, PMID 21186367